SynGO synapse annotation of Adam22
Organism: Mus musculus
Type: Gene Ontology causal activity model
Rationale: Fig. 1B shows that ADAM22 co-immunoprecipitate with the postsynaptic scaffold protein PSD-95 form adult rat brain extracts. Fig. S6 C and D show that overexpressed ADAM22-GFP colocalize with endogenpus PSD-95 at synapses. ADAM22-GFP mutant unables to bind PSD-95 do not localize to synapses. 5/4/2017 Pim Fig. S3: The figures above do not exclude a interaction of PSD-95 (postsynaptic marker) with a presynaptic ADAM22. In Fig.1 the interaction may be indirect and in Fig.S6 the resolution of the used technology is insufficient to distinguis pre- from post-synaptic localization. Fig. S3 demonstrates that PSD-95 interacts with ADAM22 directly, which supports a postsynaptic localization of ADAM22. - The "integral component of ..." is derived from the TM domains in ADAM22.. Experimental description: Information form Supporting Online Material For fig. 1 "A rat brain was homogenized" was used For fig. S6 "Rat hippocampal neurons" were used 5/4/2017 Pim: - Fig.S3 makes use of a HA- and Flag-tagged versions of ADAM22 - Fig.S6 makes use of a GFP-tagged version of ADAM22. All ADAM22 cDNA's used in this publication appear to be of mouse species: "**Mouse** ADAM22 splicing variant encoding C-terminal PDZ binding motif (-ETSI) was isolated based on accession numbers AB009674 for the forward primer and AB179842 for the reverse primer; F(5'-ATGCAGGCAGCGGCGGCCGCG-3') and R(5'-TTAAATGGATGTCTCCCATAGCCTG-3')." In this paper we have evidence comming from rat tissues (Fig.1) and heterologous cells and rat tisssues that express mouse variants of ADAM22 (Fig.S3/S6 resp.). I decide to make the final annotation against mouse, since Fig.S3/S6 together provide the best evidence of postsynaptic localization. 7/6/2017 Pim - Species of the infused Adam22 protein is unknown. Species information requested to Masaki Fukata ([e-mail address] , d.d. 7/6/2017). His answer was: "Dear Dr. Pim van Nierop, Thank you for the note. In the paper, we used the following genes. ADAM22 is "mouse". LGI1 is "rat". Best regards, Masaki" The species was set to **mouse** based on this reply.

Annotated activities:
1. activity of Adam22 [cell fractionation, cell-based assay, confocal microscopy, direct assay, immunodetection assay, over expression analysis: PMID 16990550]
   occurs in: postsynaptic density membrane (part of glutamatergic synapse (part of hippocampal formation)) [PMID 16990550]
2. activity of Adam22 [cell fractionation, cell-based assay, confocal microscopy, direct assay, immunodetection assay, over expression analysis: PMID 16990550]
   occurs in: postsynaptic density membrane (part of glutamatergic synapse (part of brain)) [PMID 16990550]

Gene products: Adam22